THEM6: innate immunity interactions
Curated in InnateDB. Organism: Homo sapiens.

RNF2 interacts with THEM6 (physical association). anti bait coimmunoprecipitation, epithelial cell, prostate gland, PMID 24457600; affinity chromatography technology, PMID 24457600